delta8-Tetrahydrocannabinol
KEGG compound C22741
Also called: (6aR-trans)-6a,7,10,10a-Tetrahydro-6,6,9-trimethyl-3-pentyl-6H-dibenzo[b,d]pyran-1-ol

## Properties
* Formula: C21H30O2
* Exact mass: 314.2246
* Mol weight: 314.46

## Classification
* Narcotics and psychotropics in Japan [br08308.html] > Narcotics by Control Act Article 2 Table 1 (76 substances)

## Cross-references
* CAS: 5957-75-5
* PubChem: 497620096
